EC 5.5.1.15: terpentedienyl-diphosphate synthase

Other names: clerodadienyl diphosphate synthase; terpentedienol diphosphate synthase
Class: Isomerases (EC 5.-.-.-) > Intramolecular lyases (EC 5.5.-.-) > Intramolecular lyases (EC 5.5.1.-)
Reaction catalysed:
- (2E,6E,10E)-geranylgeranyl diphosphate = terpentedienyl diphosphate
Rhea reactions: (2E,6E,10E)-geranylgeranyl diphosphate = terpentedienyl diphosphate (RHEA:25613)
Comments:
- Contains a DXDD motif, which is a characteristic of diterpene cylases whose reactions are initiated by protonation at the 14,15-double bond of geranylgeranyl diphosphate (GGDP).
- The triggering proton is lost at the end of the cyclization reaction.
- The product of the reaction, terpentedienyl diphosphate, is the substrate for EC 4.2.3.36 and is a precursor of the diterpenoid antibiotic terpentecin.
Cofactors recorded on its proteins: Mg(2+) (1)
Pathways recorded on its proteins:
- Antibiotic biosynthesis (1)

Swiss-Prot proteins (1 in 1 organisms):
- Kitasatospora griseola (Streptomyces griseolosporeus): cyc1 (Q9AJE4)
